Organism: Pyricularia oryzae (strain 70-15 / ATCC MYA-4617 / FGSC 8958) (Rice blast fungus) (Magnaporthe oryzae)

Sub-pathway: FMN from riboflavin (ATP route)
Step 1 of 1: Riboflavin kinase, gene FMN1, UniProt A4QQ05, EC 2.7.1.26
  riboflavin + ATP = FMN + ADP + H(+) [RHEA:14357]
  Cofactors: Zn(2+), Mg(2+)
  Function: Catalyzes the phosphorylation of riboflavin (vitamin B2) to form flavin mononucleotide (FMN) coenzyme.

Pathway: FMN biosynthesis (cofactor biosynthesis) in Pyricularia oryzae (strain 70-15 / ATCC MYA-4617 / FGSC 8958) (Rice blast fungus) (Magnaporthe oryzae).
